Receptor: CD40
Organism: Homo sapiens
Protein name: Tumor necrosis factor receptor superfamily member 5

Ligands in cell-cell communication lists:
1. CD40LG (CD40 ligand): listed by CellCall (via LIANA), CellChatDB (via LIANA), CellChatDB v2, CellPhoneDB (via LIANA), CellPhoneDB v5, CellTalkDB, Cellinker (via LIANA), ConnectomeDB2025, Guide to Pharmacology (via LIANA), ICELLNET (via LIANA), ICELLNET v2, LIANA consensus, LRdb, NicheNet v1, NicheNet v2, OmniPath ligrecextra, Pavlicev 2017, Qiao 2014, Ramilowski 2015, connectomeDB2020, iTALK; CD40 signalling; cell-cell contact; KEGG: hsa04514; ligand-receptor; Checkpoint: TNF; plasma membrane; secreted ligand; literature supported; stimulation; checkpoint; PMID 23602662, 11163401, 10647992, 7516405, 1374165, 7543281, 24189063, 17183360, 21285457, 1280226, 19426221, 17567982, 12324477
2. C4BPA (C4b-binding protein alpha chain): listed by CellTalkDB, Cellinker (via LIANA), ConnectomeDB2025, ICELLNET v2, LIANA consensus, LRdb, NicheNet v2, OmniPath ligrecextra, Ramilowski 2015, connectomeDB2020, iTALK; Cytokine: TNF; secreted ligand; literature supported; PMID 12818164
3. LTB (Lymphotoxin-beta): listed by CellTalkDB, EMBRACE (via LIANA), LIANA consensus, LRdb, NicheNet v1, NicheNet v2, OmniPath ligrecextra, Ramilowski 2015, connectomeDB2020, iTALK; plasma membrane ligand; literature supported; stimulation; PMID 7916655
4. TNFSF13B (Tumor necrosis factor ligand superfamily member 13B): listed by CellPhoneDB (via LIANA), CellTalkDB, LIANA consensus; PMID 32103204
5. CALR (Calreticulin): listed by NicheNet v1; predicted
6. IL11RA (Interleukin-11 receptor subunit alpha): listed by Cellinker (via LIANA)
7. LGALS9 (Galectin-9): listed by ConnectomeDB2025; inferred from the human pair; PMID 22685601